Relations of Homo sapiens beta-D-Galp-(1->3)-beta-D-GalpNAc-(1->3)-alpha-D-Galp-(1->4)-beta-D-Galp-(1->4)-beta-D-Glcp-(1<->1')-Cer in Recon X, through Pathway Commons
These relations were computed from reaction records, so a cited paper may support only one of the underlying steps.

beta-D-Galp-(1->3)-beta-D-GalpNAc-(1->3)-alpha-D-Galp-(1->4)-beta-D-Galp-(1->4)-beta-D-Glcp-(1<->1')-Cer is produced from N-acetyl-beta-D-galactosaminyl-(1->3)-alpha-D-galactosyl-(1->4)-beta-D-galactosyl-(1->4)-beta-D-glucosylceramide; UDP-D-galactose(2-).
beta-D-Galp-(1->3)-beta-D-GalpNAc-(1->3)-alpha-D-Galp-(1->4)-beta-D-Galp-(1->4)-beta-D-Glcp-(1<->1')-Cer is used to produce UDP(3-); cytidine 5'-monophosphate(2-) [PMID 9266697].
beta-D-Galp-(1->3)-beta-D-GalpNAc-(1->3)-alpha-D-Galp-(1->4)-beta-D-Galp-(1->4)-beta-D-Glcp-(1<->1')-Cer reacts with CMP-N-acetyl-beta-neuraminate(2-) [PMID 9266697]; GDP-L-fucose(2-); UDP-N-acetyl-alpha-D-glucosamine(2-).